2-methyl-4-isothiazolin-3-one
Mus musculus, Comparative Toxicogenomics Database, MeSH C011506

2-methyl-4-isothiazolin-3-one results in increased secretion of protein:
- Ifng (PMID 25907379)

Effects on cell and tissue processes:
- 2-methyl-4-isothiazolin-3-one results in increased B cell proliferation, in Lymph Nodes (PMID 25907379)
- 2-methyl-4-isothiazolin-3-one results in increased positive regulation of macrophage chemotaxis, in Bronchi (PMID 25907379)
- 2-methyl-4-isothiazolin-3-one results in increased positive regulation of neutrophil extravasation, in Bronchi (PMID 25907379)
- [5-chloro-2-methyl-4-isothiazolin-3-one co-treated with 2-methyl-4-isothiazolin-3-one] results in increased positive regulation of peptidyl-tyrosine phosphorylation, in Langerhans Cells, Cells, Cultured (PMID 10025724)
- [5-chloro-2-methyl-4-isothiazolin-3-one co-treated with 2-methyl-4-isothiazolin-3-one] results in increased positive regulation of peptidyl-tyrosine phosphorylation, in Dendritic Cells, Cell Line (PMID 10025724)
- Genistein inhibits the reaction [[5-chloro-2-methyl-4-isothiazolin-3-one co-treated with 2-methyl-4-isothiazolin-3-one] results in increased positive regulation of peptidyl-tyrosine phosphorylation], in Langerhans Cells, Cells, Cultured (PMID 10025724)
- tyrphostin A9 inhibits the reaction [[5-chloro-2-methyl-4-isothiazolin-3-one co-treated with 2-methyl-4-isothiazolin-3-one] results in increased positive regulation of peptidyl-tyrosine phosphorylation], in Langerhans Cells, Cells, Cultured (PMID 10025724)
- tyrphostin A9 inhibits the reaction [[5-chloro-2-methyl-4-isothiazolin-3-one co-treated with 2-methyl-4-isothiazolin-3-one] results in increased positive regulation of peptidyl-tyrosine phosphorylation], in Dendritic Cells, Cell Line (PMID 10025724)
- 2-methyl-4-isothiazolin-3-one results in increased T cell proliferation, in Lymph Nodes (PMID 25907379)
